Spiroxamine
KEGG compound C11124
Also called: KWG4168

## Properties
* Formula: C18H35NO2
* Exact mass: 297.2668
* Mol weight: 297.48

## Classification
* Pesticides > Pesticides > Fungicides > Others

## Cross-references
* CAS: 118134-30-8
* PubChem: 13306
* ChEBI: 9242
* NIKKAJI: J1.596.319K
